RRM1 (Homo sapiens): relations recorded in PathBank
Pathway Commons derived these pairs by rule from the database's reactions. Any PMIDs belong to those reactions, and may not test the pair.

RRM1 is in a complex with RRM2B [PMID 14681455, 18997010, 24600515].